Possible Homo sapiens genes, matched automatically to the figure's text: MAVS, RELA, IRF3

Caption: Schematic diagram of two distinct signaling complexes produced by IKKγ splice variants. RIG-I recognition of ssRNA intermediates induces the activated RIG-IMAVS signaling complex. Depending on the relative abundance of IKKγ-WT and IKKγΔ isoforms, distinct signaling pathways are activated downstream. Mito, mitochondrion.
Paper: Expression of an IKKγ Splice Variant Determines IRF3 and Canonical NF-κB Pathway Utilization in ssRNA Virus Infection. Ping Liu, et al. PLoS One. 2009;4(11):e8079. PMC2778955, F10
Pathway figure: Expression of an IKKG Splice Variant Determines IRF3 and Canonical NFKB Pathway Utilization in ssRNA Virus Infection
